epi-Friedelanol
KEGG compound C17123
Also called: beta-Friedelinol

[Properties]
- Formula: C30H52O
- Exact mass: 428.4018
- Mol weight: 428.73

[Cross-references]
- CAS: 16844-71-6
- PubChem: 96023588
- KNApSAcK: C00030190
- NIKKAJI: J16.165I
